Organism: Shewanella putrefaciens (strain CN-32 / ATCC BAA-453)

Sub-pathway: acetyl-CoA from acetate
Step 1 of 2: Acetate kinase, gene ackA (Sputcn32_2381), UniProt A4Y819, EC 2.7.2.1
  acetate + ATP = acetyl phosphate + ADP [RHEA:11352]
  Cofactors: Mg(2+), Mn(2+)
  Location: Cytoplasm
  Evidence for the pathway: by sequence model

Pathway: acetyl-CoA biosynthesis (metabolic intermediate biosynthesis) in Shewanella putrefaciens (strain CN-32 / ATCC BAA-453).
